MNXR111193: phoenicoxanthin,reduced ferredoxin [iron-sulfur] cluster:oxygen 3'-oxidoreductase

Reaction: 2 a reduced ferredoxin [iron-sulfur] cluster + 2 H(+) + Phoenicoxanthin + O2 = 2 an oxidized ferredoxin [iron-sulfur] cluster + all-trans-(3S,3'S)-astaxanthin + H2O
Mass and charge balanced.
Compounds:
- a reduced ferredoxin [iron-sulfur] cluster (MNXM169; metacycM:Reduced-ferredoxins), Fe2S2*8, charge 1, SMILES [*][*][Fe+2]1([*][*])[S-2][Fe+3]([*][*])([*][*])[S-2]1
- H(+) (MNXM1; mnx:PROTON), H, charge 1, SMILES [H+]
- Phoenicoxanthin (MNXM3530; chebi:80216), C40H52O3, charge 0, SMILES CC1=C(/C=C/C(C)=C/C=C/C(C)=C/C=C/C=C(C)/C=C/C=C(C)/C=C/C2=C(C)C(=O)[C@@H](O)CC2(C)C)C(C)(C)CCC1=O
- O2 (MNXM735438; chebi:15379), O2, charge 0, SMILES O=O
- an oxidized ferredoxin [iron-sulfur] cluster (MNXM178; metacycM:Oxidized-ferredoxins), Fe2S2*8, charge 2, SMILES [*][*][Fe+3]1([*][*])[S-2][Fe+3]([*][*])([*][*])[S-2]1
- all-trans-(3S,3'S)-astaxanthin (MNXM4475; chebi:40968), C40H52O4, charge 0, SMILES CC1=C(/C=C/C(C)=C/C=C/C(C)=C/C=C/C=C(C)/C=C/C=C(C)/C=C/C2=C(C)C(=O)[C@@H](O)CC2(C)C)C(C)(C)C[C@H](O)C1=O
- H2O (WATER; mnx:WATER), H2O, charge 0, SMILES [H]O[H]
EC numbers: 1.14.15.24 (beta-carotene 3-hydroxylase)

The same reaction in each source database:
- KEGG R07572 (phoenicoxanthin,reduced ferredoxin [iron-sulfur] cluster:oxygen 3'-oxidoreductase): Phoenicoxanthin + 2 Reduced ferredoxin + H+ + Oxygen <=> Astaxanthin + 2 Oxidized ferredoxin + H2O
- MetaCyc RXN-8187: adonirubin + 2 a reduced ferredoxin [iron-sulfur] cluster + 2 H+ + dioxygen => (3S,3'S)-astaxanthin + 2 an oxidized ferredoxin [iron-sulfur] cluster + H2O
